iJR904: Folate Metabolism
Organism: Escherichia coli str. K-12 substr. MG1655
6 reactions and 8 genes.

1. Glycolaldehyde dehydrogenase (GCALDD), EC 1.2.1.21
   Glycolaldehyde + H2O + Nicotinamide adenine dinucleotide -> Glycolate + 2 H+ + Nicotinamide adenine dinucleotide - reduced  (cytosol)
   Genes: aldA

2. Formyltetrahydrofolate deformylase (FTHFD), EC 3.5.1.10
   10-Formyltetrahydrofolate + H2O -> Formate + H+ + 5,6,7,8-Tetrahydrofolate  (cytosol)
   Genes: purU

3. Glycine Cleavage System (GLYCL), EC 1.4.4.2, 1.8.1.4, 2.1.2.10
   Glycine + Nicotinamide adenine dinucleotide + 5,6,7,8-Tetrahydrofolate -> CO2 + 5,10-Methylenetetrahydrofolate + Nicotinamide adenine dinucleotide - reduced + Ammonium  (cytosol)
   Genes: lpd and gcvP and gcvT and gcvH

4. Methylenetetrahydrofolate dehydrogenase (NADP) (MTHFD_1), EC 1.5.1.5
   5,10-Methylenetetrahydrofolate + Nicotinamide adenine dinucleotide phosphate <-> H+ + 5,10-Methenyltetrahydrofolate + Nicotinamide adenine dinucleotide phosphate - reduced  (cytosol)
   Genes: folD

5. Methenyltetrahydrofolate cyclohydrolase (MTHFC_1), EC 3.5.4.9, 1.5.1.15
   H2O + 5,10-Methenyltetrahydrofolate <-> 10-Formyltetrahydrofolate  (cytosol)
   Genes: folD

6. 5,10-methylenetetrahydrofolate reductase (NADH) (MTHFR2_1), EC 1.5.1.20
   H+ + 5,10-Methylenetetrahydrofolate + Nicotinamide adenine dinucleotide - reduced -> 5-Methyltetrahydrofolate + Nicotinamide adenine dinucleotide  (cytosol)
   Genes: metF